cyclohexyl methylphosphonofluoridate
Mammalia, Comparative Toxicogenomics Database, MeSH C053914

Interactions in context:
- PON1 protein alternative form results in decreased susceptibility to cyclohexyl methylphosphonofluoridate (PMID 27083144)
- PON1 protein alternative form results in increased metabolism of cyclohexyl methylphosphonofluoridate (PMID 27083144)
